Curated chemical-gene interactions, Comparative Toxicogenomics Database
Organism: Platichthys flesus

Interactions in context:
- [Herbicides co-treated with 1-aminomethylphosphonic acid co-treated with the compound co-treated with acetochlor co-treated with 2,4-Dichlorophenoxyacetic Acid] results in increased expression of A2M mRNA (PMID 20566314)
- [Herbicides co-treated with 1-aminomethylphosphonic acid co-treated with the compound co-treated with acetochlor co-treated with 2,4-Dichlorophenoxyacetic Acid] results in increased expression of ACTG1 mRNA (PMID 20566314)
- [Herbicides co-treated with 1-aminomethylphosphonic acid co-treated with the compound co-treated with acetochlor co-treated with 2,4-Dichlorophenoxyacetic Acid] results in decreased expression of AHSG mRNA (PMID 20566314)
- [Herbicides co-treated with 1-aminomethylphosphonic acid co-treated with the compound co-treated with acetochlor co-treated with 2,4-Dichlorophenoxyacetic Acid] results in decreased expression of ANTIPROT1 mRNA (PMID 20566314)
- [Herbicides co-treated with 1-aminomethylphosphonic acid co-treated with the compound co-treated with acetochlor co-treated with 2,4-Dichlorophenoxyacetic Acid] results in decreased expression of APOB mRNA (PMID 20566314)
- [Herbicides co-treated with 1-aminomethylphosphonic acid co-treated with the compound co-treated with acetochlor co-treated with 2,4-Dichlorophenoxyacetic Acid] results in decreased expression of APOC1 mRNA (PMID 20566314)
- [Herbicides co-treated with 1-aminomethylphosphonic acid co-treated with the compound co-treated with acetochlor co-treated with 2,4-Dichlorophenoxyacetic Acid] results in increased expression of APOEA mRNA (PMID 20566314)
- [Herbicides co-treated with 1-aminomethylphosphonic acid co-treated with the compound co-treated with acetochlor co-treated with 2,4-Dichlorophenoxyacetic Acid] results in increased expression of APOH mRNA (PMID 20566314)
- [Herbicides co-treated with 1-aminomethylphosphonic acid co-treated with the compound co-treated with acetochlor co-treated with 2,4-Dichlorophenoxyacetic Acid] results in increased expression of ASPDH mRNA (PMID 20566314)
- [Herbicides co-treated with 1-aminomethylphosphonic acid co-treated with the compound co-treated with acetochlor co-treated with 2,4-Dichlorophenoxyacetic Acid] results in decreased expression of ATP5MC3 mRNA (PMID 20566314)
- [Herbicides co-treated with 1-aminomethylphosphonic acid co-treated with the compound co-treated with acetochlor co-treated with 2,4-Dichlorophenoxyacetic Acid] results in decreased expression of BHMT mRNA (PMID 20566314)
- [Herbicides co-treated with 1-aminomethylphosphonic acid co-treated with the compound co-treated with acetochlor co-treated with 2,4-Dichlorophenoxyacetic Acid] results in increased expression of C1R mRNA (PMID 20566314)
- [Herbicides co-treated with 1-aminomethylphosphonic acid co-treated with the compound co-treated with acetochlor co-treated with 2,4-Dichlorophenoxyacetic Acid] results in increased expression of CHT10 mRNA (PMID 20566314)
- [Herbicides co-treated with 1-aminomethylphosphonic acid co-treated with the compound co-treated with acetochlor co-treated with 2,4-Dichlorophenoxyacetic Acid] results in decreased expression of CORO2A mRNA (PMID 20566314)
- [Herbicides co-treated with 1-aminomethylphosphonic acid co-treated with the compound co-treated with acetochlor co-treated with 2,4-Dichlorophenoxyacetic Acid] results in increased expression of COX7C mRNA (PMID 20566314)
- [Herbicides co-treated with 1-aminomethylphosphonic acid co-treated with the compound co-treated with acetochlor co-treated with 2,4-Dichlorophenoxyacetic Acid] results in decreased expression of CYP2K5 mRNA (PMID 20566314)
- [Herbicides co-treated with 1-aminomethylphosphonic acid co-treated with the compound co-treated with acetochlor co-treated with 2,4-Dichlorophenoxyacetic Acid] results in decreased expression of EEF2 mRNA (PMID 20566314)
- [Herbicides co-treated with 1-aminomethylphosphonic acid co-treated with the compound co-treated with acetochlor co-treated with 2,4-Dichlorophenoxyacetic Acid] results in decreased expression of F11 mRNA (PMID 20566314)
- [Herbicides co-treated with 1-aminomethylphosphonic acid co-treated with the compound co-treated with acetochlor co-treated with 2,4-Dichlorophenoxyacetic Acid] results in decreased expression of F2 mRNA (PMID 20566314)
- [Herbicides co-treated with 1-aminomethylphosphonic acid co-treated with the compound co-treated with acetochlor co-treated with 2,4-Dichlorophenoxyacetic Acid] results in decreased expression of FGA mRNA (PMID 20566314)
- [Herbicides co-treated with 1-aminomethylphosphonic acid co-treated with the compound co-treated with acetochlor co-treated with 2,4-Dichlorophenoxyacetic Acid] results in decreased expression of FGB mRNA (PMID 20566314)
- [Herbicides co-treated with 1-aminomethylphosphonic acid co-treated with the compound co-treated with acetochlor co-treated with 2,4-Dichlorophenoxyacetic Acid] results in increased expression of FGB mRNA (PMID 20566314)
- [Herbicides co-treated with 1-aminomethylphosphonic acid co-treated with the compound co-treated with acetochlor co-treated with 2,4-Dichlorophenoxyacetic Acid] results in decreased expression of FGG mRNA (PMID 20566314)
- [Herbicides co-treated with 1-aminomethylphosphonic acid co-treated with the compound co-treated with acetochlor co-treated with 2,4-Dichlorophenoxyacetic Acid] results in decreased expression of GAMT mRNA (PMID 20566314)
- [Herbicides co-treated with 1-aminomethylphosphonic acid co-treated with the compound co-treated with acetochlor co-treated with 2,4-Dichlorophenoxyacetic Acid] results in decreased expression of HABP2 mRNA (PMID 20566314)
- [Herbicides co-treated with 1-aminomethylphosphonic acid co-treated with the compound co-treated with acetochlor co-treated with 2,4-Dichlorophenoxyacetic Acid] results in decreased expression of HS90B mRNA (PMID 20566314)
- [Herbicides co-treated with 1-aminomethylphosphonic acid co-treated with the compound co-treated with acetochlor co-treated with 2,4-Dichlorophenoxyacetic Acid] results in decreased expression of IGFALS mRNA (PMID 20566314)
- [Herbicides co-treated with 1-aminomethylphosphonic acid co-treated with the compound co-treated with acetochlor co-treated with 2,4-Dichlorophenoxyacetic Acid] results in increased expression of KLKB1 mRNA (PMID 20566314)
- [Herbicides co-treated with 1-aminomethylphosphonic acid co-treated with the compound co-treated with acetochlor co-treated with 2,4-Dichlorophenoxyacetic Acid] results in decreased expression of LECT2 mRNA (PMID 20566314)
- [Herbicides co-treated with 1-aminomethylphosphonic acid co-treated with the compound co-treated with acetochlor co-treated with 2,4-Dichlorophenoxyacetic Acid] results in decreased expression of MAT1A mRNA (PMID 20566314)
- [Herbicides co-treated with 1-aminomethylphosphonic acid co-treated with the compound co-treated with acetochlor co-treated with 2,4-Dichlorophenoxyacetic Acid] results in decreased expression of MDH1 mRNA (PMID 20566314)
- [Herbicides co-treated with 1-aminomethylphosphonic acid co-treated with the compound co-treated with acetochlor co-treated with 2,4-Dichlorophenoxyacetic Acid] results in decreased expression of MID1IP1 mRNA (PMID 20566314)
- [Herbicides co-treated with 1-aminomethylphosphonic acid co-treated with the compound co-treated with acetochlor co-treated with 2,4-Dichlorophenoxyacetic Acid] results in increased expression of MINPP1 mRNA (PMID 20566314)
- [Herbicides co-treated with 1-aminomethylphosphonic acid co-treated with the compound co-treated with acetochlor co-treated with 2,4-Dichlorophenoxyacetic Acid] results in increased expression of MIOX mRNA (PMID 20566314)
- [Herbicides co-treated with 1-aminomethylphosphonic acid co-treated with the compound co-treated with acetochlor co-treated with 2,4-Dichlorophenoxyacetic Acid] results in increased expression of PLG mRNA (PMID 20566314)
- [Herbicides co-treated with 1-aminomethylphosphonic acid co-treated with the compound co-treated with acetochlor co-treated with 2,4-Dichlorophenoxyacetic Acid] results in decreased expression of PRMT1 mRNA (PMID 20566314)
- [Herbicides co-treated with 1-aminomethylphosphonic acid co-treated with the compound co-treated with acetochlor co-treated with 2,4-Dichlorophenoxyacetic Acid] results in increased expression of RPL10A mRNA (PMID 20566314)
- [Herbicides co-treated with 1-aminomethylphosphonic acid co-treated with the compound co-treated with acetochlor co-treated with 2,4-Dichlorophenoxyacetic Acid] results in decreased expression of RPL21 mRNA (PMID 20566314)
- [Herbicides co-treated with 1-aminomethylphosphonic acid co-treated with the compound co-treated with acetochlor co-treated with 2,4-Dichlorophenoxyacetic Acid] results in increased expression of RPL22 mRNA (PMID 20566314)
- [Herbicides co-treated with 1-aminomethylphosphonic acid co-treated with the compound co-treated with acetochlor co-treated with 2,4-Dichlorophenoxyacetic Acid] results in decreased expression of RPL27 mRNA (PMID 20566314)
- [Herbicides co-treated with 1-aminomethylphosphonic acid co-treated with the compound co-treated with acetochlor co-treated with 2,4-Dichlorophenoxyacetic Acid] results in increased expression of RPL35A mRNA (PMID 20566314)
- [Herbicides co-treated with 1-aminomethylphosphonic acid co-treated with the compound co-treated with acetochlor co-treated with 2,4-Dichlorophenoxyacetic Acid] results in decreased expression of RPL7 mRNA (PMID 20566314)
- [Herbicides co-treated with 1-aminomethylphosphonic acid co-treated with the compound co-treated with acetochlor co-treated with 2,4-Dichlorophenoxyacetic Acid] results in increased expression of RPL8 mRNA (PMID 20566314)
- [Herbicides co-treated with 1-aminomethylphosphonic acid co-treated with the compound co-treated with acetochlor co-treated with 2,4-Dichlorophenoxyacetic Acid] results in increased expression of RPS11 mRNA (PMID 20566314)
- [Herbicides co-treated with 1-aminomethylphosphonic acid co-treated with the compound co-treated with acetochlor co-treated with 2,4-Dichlorophenoxyacetic Acid] results in decreased expression of RPS5 mRNA (PMID 20566314)
- [Herbicides co-treated with 1-aminomethylphosphonic acid co-treated with the compound co-treated with acetochlor co-treated with 2,4-Dichlorophenoxyacetic Acid] results in decreased expression of RPS8A mRNA (PMID 20566314)
- [Herbicides co-treated with 1-aminomethylphosphonic acid co-treated with the compound co-treated with acetochlor co-treated with 2,4-Dichlorophenoxyacetic Acid] results in increased expression of RS2 mRNA (PMID 20566314)
- [Herbicides co-treated with 1-aminomethylphosphonic acid co-treated with the compound co-treated with acetochlor co-treated with 2,4-Dichlorophenoxyacetic Acid] results in decreased expression of RSSA mRNA (PMID 20566314)
- [Herbicides co-treated with 1-aminomethylphosphonic acid co-treated with the compound co-treated with acetochlor co-treated with 2,4-Dichlorophenoxyacetic Acid] results in decreased expression of SC5D mRNA (PMID 20566314)
- [Herbicides co-treated with 1-aminomethylphosphonic acid co-treated with the compound co-treated with acetochlor co-treated with 2,4-Dichlorophenoxyacetic Acid] results in increased expression of SERPINC1 mRNA (PMID 20566314)
- [Herbicides co-treated with 1-aminomethylphosphonic acid co-treated with the compound co-treated with acetochlor co-treated with 2,4-Dichlorophenoxyacetic Acid] results in increased expression of SERPING1 mRNA (PMID 20566314)
- [Herbicides co-treated with 1-aminomethylphosphonic acid co-treated with the compound co-treated with acetochlor co-treated with 2,4-Dichlorophenoxyacetic Acid] results in increased expression of SHMT2 mRNA (PMID 20566314)
- [Herbicides co-treated with 1-aminomethylphosphonic acid co-treated with the compound co-treated with acetochlor co-treated with 2,4-Dichlorophenoxyacetic Acid] results in increased expression of TBT-BP1 mRNA (PMID 20566314)
- [Herbicides co-treated with 1-aminomethylphosphonic acid co-treated with the compound co-treated with acetochlor co-treated with 2,4-Dichlorophenoxyacetic Acid] results in decreased expression of TPT1 mRNA (PMID 20566314)
- [Herbicides co-treated with 1-aminomethylphosphonic acid co-treated with the compound co-treated with acetochlor co-treated with 2,4-Dichlorophenoxyacetic Acid] results in increased expression of TRMT12 mRNA (PMID 20566314)

Compound: mecoprop (MeSH C008340)
